Reaction catalysed:
- (2S)-3-sulfopropanediol + NAD(+) = (2S)-3-sulfolactaldehyde + NADH + H(+)
Rhea reactions: (2S)-3-sulfopropanediol + NAD(+) = (2S)-3-sulfolactaldehyde + NADH + H(+) (RHEA:40511)

Swiss-Prot proteins (3 in 3 organisms):
- Escherichia coli (strain K12): yihU (P0A9V8)
- Salmonella typhimurium (strain LT2 / SGSC1412 / ATCC 700720): yihU (Q9L7S0)
- Shigella flexneri: yihU (P0A9V9)

This is EC 1.1.1.373, sulfolactaldehyde 3-reductase.
Class: Oxidoreductases (EC 1.-.-.-) > Acting on the CH-OH group of donors (EC 1.1.-.-) > With NAD(+) or NADP(+) as acceptor (EC 1.1.1.-)
Comments:
- The enzyme, characterized from the bacterium Escherichia coli, is involved in the degradation pathway of sulfoquinovose, the polar headgroup of sulfolipids found in the photosynthetic membranes of all higher plants, mosses, ferns, algae, and most photosynthetic bacteria, as well as the surface layer of some archaea.
